Pathway figure: Non‐steroidal anti‐inflammatory drugs and other eicosanoid pathway modifiers on antiviral and allergic responses: EAACI task force on eicosanoids consensus report in times of COVID‐19
Paper: Effects of non‐steroidal anti‐inflammatory drugs and other eicosanoid pathway modifiers on antiviral and allergic responses: EAACI task force on eicosanoids consensus report in times of COVID‐19. Milena Sokolowska, et al. Allergy. 2022 Feb 25 :10.1111/all.15258. PMC9111413, F3

Caption: Non‐steroidal anti‐inflammatory drugs and leukotriene antagonists in SARS‐CoV‐2 infection. Increased levels of eicosanoids have been found in bronchoalveolar lavage fluid of patients with severe COVID‐19, with predominance of prostaglandins and thromboxane. There are strong grounds to explore eicosanoid inhibition as a potential therapeutic target in SARS‐CoV‐2 infections. Prostaglandins amplify innate immune responses to pathogen‐ and damage‐associated molecular patterns, enhance the cascade of proinflammatory cytokine release, activate Th1 and Th17 cells, and contribute to recruitment of macrophages and T cells. Moreover, studies in mouse adapted to SARS‐CoV‐2 infection showed that PGD2 inhibition protected from severe disease. Despite the initial mixed reports on the use of NSAIDs in COVID‐19, it has been concluded that these medications can be safely used to alleviate the symptoms of SARS‐CoV‐2 infection. This effect is attributed to the disruption of inflammatory circuits. Other effects of NSAIDs in COVID‐19 are being investigated, and preliminary studies suggest that a non‐selective NSAID naproxen could negatively influence SARS‐CoV‐2 replication. Furthermore, the efficacy of leukotriene antagonist montelukast is being evaluated in a series of clinical trials. The hypothesized mode of action in COVID‐19 includes inhibition of leukotriene signaling, as well as direct antiviral effect (damage to the viral lipid membrane and genome), as reported for other viruses
